C syndrome
KEGG disease H01008
Also called: Opitz trigonocephaly syndrome
Category: Congenital malformation

The C syndrome/ Opitz trigonocephaly syndrome is characterized by trigonocephaly and associated anomalies, such as unusual facies, psychomotor retardation, redundant skin, joint and limb abnormalities, and visceral anomalies. The C syndrome is caused by mutations in CD96, a member of the immunoglobulin superfamily.

[Genes]
  CD96 (CD96 molecule)

[Pathways]
  IGSF CAM signaling (hsa04517)

[Networks]
  IgSF CAM signaling (nt06546)

[Classification]
  Human diseases in ICD-11 classification > 20 Developmental anomalies > Multiple developmental anomalies or syndromes > LD24  Syndromes with skeletal anomalies as a major feature
  Pathway-based classification of diseases > Cellular processes > nt06546  IgSF CAM signaling

[Cross-references]
  ICD-11: LD24.GY
  MeSH: C537418
  OMIM: 211750

[References]
  Kaname T et al. Mutations in CD96, a member of the immunoglobulin superfamily, cause a form of the C (Opitz trigonocephaly) syndrome. Am J Hum Genet 81:835-41 (2007) doi:10.1086/522014
